Pathway figure: Mechanisms for respiratory syncytial virus (RSV) inhibition of type I interferon (IFN) production
Paper: Function and Modulation of Type I Interferons during Respiratory Syncytial Virus Infection. Laura M. Stephens, et al. Vaccines (Basel). 2020 Jun;8(2):177. PMC7349809, F1
Candidate Homo sapiens genes, from OCR of the figure and alias matching: IFNAR1, IFNAR2, LZTR1, JAK1, RIGI, TYK2, MAVS, TRAF3, TANK, TBK1, IRF3, IRF7, IRF9, STAT2, STAT1

Caption: Mechanisms for respiratory syncytial virus (RSV) inhibition of type I interferon (IFN) production. (1) The RSV NS1 and NS2 proteins can act on many components of the type I IFN induction pathway in order to reduce the production of IFN-α/β. NS2 binds to the caspase activation and recruitment domains (CARDs) on retinoic acid-inducible gene-I-like receptor (RIG-I) and melanoma differentiation-associated protein 5 (MDA5). This blocks RIG-I from dimerizing and interacting with mitochondrial antiviral signaling (MAVS). NS1 also reduces the level of TNF receptor-associated factor (TRAF)3 inside the cell, inhibiting the subsequent activation of the downstream TANK-binding kinase 1 (TBK1)/IκB kinase (IKKε) complex. (2) Both NS1 and NS2 block the translocation of interferon regulatory factor (IRF)3/IRF7 into the nucleus. NS1 can bind and sequester IRF3 in the cytosol. NS1 and NS2 both inhibit the upstream phosphorylation of IRF3. (3) NS1 and NS2 also act on the IFN receptor (IFNAR) signaling pathway to obstruct the induction of type I IFN-mediated interferon-stimulating gene (ISG) production. NS2 reduces the levels of both total signal transducer and activator of transcription (STAT)2 and phoshorylated STAT2. The dimished activation inhibits the nuclear translocation of STAT1/STAT2, reducing the induction of ISGs. Finally, the presence of NS1 lowers the quantity of ISGs found in infected cells. Created with BioRender.com
